A biochemical reaction

Equation
D-Ribose 2,5-bisphosphate + H2O <=> D-Ribose 5-phosphate + Orthophosphate

Compounds
- H2O (C00001, H2O)
- Orthophosphate (C00009, H3PO4)
- D-Ribose 5-phosphate (C00117, C5H11O8P)
- D-Ribose 2,5-bisphosphate (C20986, C5H12O11P2)

Substrate-product pairs
- D-Ribose 5-phosphate / D-Ribose 2,5-bisphosphate (RC00078)

Pathways
- Phosphonate and phosphinate metabolism (map00440)

Name of this reaction: D-ribose-2,5-bisphosphate 2-phosphohydrolase
KEGG reaction R10973

Enzymes
- phosphoribosyl 1,2-cyclic phosphate 1,2-diphosphodiesterase (EC 3.1.4.57)

Orthologs
- phosphoribosyl 1,2-cyclic phosphate 1,2-diphosphodiesterase (phnPP, K20859)
